MNXR146274: unspecific monooxygenase

Reaction: all-trans-18-hydroxyretinoate (MNXM10629) + [Oxidized NADPH---hemoprotein reductase] (MNXM729103) + H2O (WATER) = all-trans-retinoate (MNXM1364381) + [Reduced NADPH---hemoprotein reductase] (MNXM728239) + O2 (MNXM735438)
Not balanced or not checked.
Compounds:
- all-trans-18-hydroxyretinoate (MNXM10629; chebi:139258), C20H27O3, charge -1, SMILES CC(/C=C/C1=C(CO)CCCC1(C)C)=C\C=C\C(C)=C\C(=O)[O-]
- [Oxidized NADPH---hemoprotein reductase] (MNXM729103; keggC:C03161)
- H2O (WATER; mnx:WATER), H2O, charge 0, SMILES [H]O[H]
- all-trans-retinoate (MNXM1364381; chebi:35291), C20H27O2, charge -1, SMILES CC1=C(/C=C/C(C)=C/C=C/C(C)=C/C(=O)[O-])C(C)(C)CCC1
- [Reduced NADPH---hemoprotein reductase] (MNXM728239; keggC:C03024)
- O2 (MNXM735438; chebi:15379), O2, charge 0, SMILES O=O
EC numbers: 1.14.14.-; 1.14.14.1 (unspecific monooxygenase)

The same reaction in each source database:
- KEGG R08390: Retinoate + [Reduced NADPH---hemoprotein reductase] + Oxygen <=> all-trans-18-Hydroxyretinoic acid + [Oxidized NADPH---hemoprotein reductase] + H2O
